RPL31P17 (Homo sapiens): relations recorded in Comparative Toxicogenomics Database

RPL31P17 is affected by chloropicrin [PMID 26352163].